Regulated entity: KIF7
Type: protein
Organism: Homo sapiens
Identifier: Q2M1P5
Protein name: Kinesin-like protein KIF7

Curated causal relations that act on it:
1. SMO (Protein smoothened) up-regulates the activity of KIF7 by relocalization.
  Evidence (PMID 19666503; Mus musculus): Here, we demonstrate that Kif7, a mammalian homologue of Drosophila Costal2 (Cos2), is a cilia-associated protein that regulates signaling from the membrane protein Smoothened (Smo) to Gli transcription factorsIn response to activation of Smo Kif7 at the cilia tip may antagonize Sufu to promote activation of Gli proteins.